Organism: Escherichia coli K-12 MG1655
Location: Cell inner membrane; Multi-pass membrane protein
General function: Involved in transporter activity
Specific function: Probably part of the binding-protein-dependent transport system ydcSTUV; probably responsible for the translocation of the substrate across the membrane

Metabolites
Adenosine triphosphate; ADP; Hydrogen ion; Phosphate; Putrescine; Spermidine; Water

Gene Ontology
Component: cell part; membrane
Function: transporter activity
Process: establishment of localization; transport

References
PMID 9097039, PMID 9278503, PMID 15919996, PMID 16738553

Protein: Inner membrane ABC transporter permease protein ydcU (ydcU, b1442, UniProt P77156)